A KEGG ortholog group

Reactions catalysed
- 5,6-Dihydrouracil + H2O <=> 3-Ureidopropionate (R02269)
- (R)-5,6-Dihydrothymine + H2O <=> (R)-3-Ureidoisobutyrate (R03055)
- 5,6-Dihydro-5-fluorouracil + H2O <=> alpha-Fluoro-beta-ureidopropionic acid (R08227)

Pathways
- Pyrimidine metabolism (map00240)
- beta-Alanine metabolism (map00410)
- Pantothenate and CoA biosynthesis (map00770)
- Drug metabolism - other enzymes (map00983)
- Metabolic pathways (map01100)

Modules
- Pyrimidine degradation, uracil => beta-alanine, thymine => 3-aminoisobutanoate (M00046)

Diseases
- Dihydropyrimidinase deficiency (H00199)

Functional classification
- KEGG Orthology (KO) > Brite Hierarchies > Protein families: signaling and cellular processes > Exosome
- Enzymes > 3. Hydrolases > 3.5  Acting on carbon-nitrogen bonds, other than peptide bonds > 3.5.2  In cyclic amides > 3.5.2.2  this ortholog
- Exosome > Exosomal proteins > Exosomal proteins of other body fluids (saliva and urine)

The ortholog described above: dihydropyrimidinase
KEGG ortholog K01464
Symbol: DPYS, dht, hydA
EC: 3.5.2.2

Genes in model organisms
- Homo sapiens (human): DPYS
- Mus musculus (house mouse): Dpys
- Drosophila melanogaster (fruit fly): CRMP
- Caenorhabditis elegans (nematode): dhp-2, dhp-1
- Arabidopsis thaliana (thale cress): PYD2
- Escherichia coli K-12 MG1655: hyuA
- Rattus norvegicus (rat): Dpys
- Danio rerio (zebrafish): dpys
- Oryza sativa japonica (Japanese rice): 4327558
- Pseudomonas aeruginosa PAO1: dht

Cross-references
- COG: COG0044
- GO: 0004157

References
- Kim GJ et al. Functional expression and characterization of the two cyclic amidohydrolase enzymes, allantoinase and a novel phenylhydantoinase, from Escherichia coli. J Bacteriol 182:7021-8 (2000) doi:10.1128/jb.182.24.7021-7028.2000
